sep00360 in Staphylococcus epidermidis ATCC 12228
Subsystem of Genome-scale metabolic model of Staphylococcus epidermidis ATCC 12228 (BioModels MODEL2012220002), a genome-scale metabolic model of Staphylococcus epidermidis ATCC 12228. It holds 6 reactions and 3 genes.

reaction | equation | compartment | EC | gene rule | PMID
2HH24DDH1: 2hh24dd hydratase | H2O + 2-Hydroxyhepta-2-4-dienedioate => 2,4-Dihydroxyhept-2-enedioate | cytosol | - | NP_765911.1 | -
OP4ENH: 2-oxopent-4-enoate hydratase | H2O + 2-Oxopent-4-enoate => 4-Hydroxy-2-oxopentanoate | cytosol | 4.2.1.80 | NP_765911.1 | -
ALATA_D: D-alanine transaminase | 2-Oxoglutarate + D-Alanine <=> D-Glutamate + Pyruvate | cytosol | 2.6.1.21 | NP_764978.1 | -
HSTPT: Histidinol-phosphate transaminase | L-Glutamate + 3-(Imidazol-4-yl)-2-oxopropyl phosphate => 2-Oxoglutarate + L-Histidinol phosphate | cytosol | 2.6.1.9 | NP_764059.1 | -
PHETA1: Phenylalanine transaminase | 2-Oxoglutarate + L-Phenylalanine <=> L-Glutamate + Phenylpyruvate | cytosol | 2.6.1.1, 2.6.1.5, 2.6.1.57, 2.6.1.9, 2.6.1.42, 2.6.1.58 | NP_764059.1 | -
TYRTA: Tyrosine transaminase | 2-Oxoglutarate + L-Tyrosine <=> 3-(4-Hydroxyphenyl)pyruvate + L-Glutamate | cytosol | 2.6.1.1, 2.6.1.5, 2.6.1.57, 2.6.1.9 | NP_764059.1 | -